# ESX secretion-associated protein EspI
KEGG ortholog K27092
Symbol: espI

Functional classification:
  KEGG Orthology (KO) > Brite Hierarchies > Protein families: signaling and cellular processes > Secretion system
  Secretion system > Type VII secretion system > ESX secretion system protein

Genes in model organisms:
  Mycobacterium tuberculosis H37Rv: espI

Cross-references:
  COG: COG0455
  TC: 3.A.24.1

References:
  Bitter W et al. Systematic genetic nomenclature for type VII secretion systems. PLoS Pathog 5:e1000507 (2009) doi:10.1371/journal.ppat.1000507
